Model for the control of Noxa and Puma expression during DNA damage–induced apoptosis
Ultraviolet radiation triggers apoptosis of fibroblasts and skin keratinocytes mainly via the BH3-only protein Noxa. Edwina Naik, et al. J Cell Biol. 2007 Feb 12;176(4):415-424. PMC2063977, F10

Model for the control of Noxa and Puma expression during DNA damage–induced apoptosis. (A) Model to explain why UVR-induced DNA damage triggers apoptosis in E1A/ras transformed MEFs predominantly via Noxa, whereas Puma predominates for apoptosis triggered by etoposide-induced DNA damage. X and Y represent distinct signaling pathways activated in parallel to the p53 pathway by the two different forms of DNA damage. (B) An integrated model of UVR-induced apoptosis. In addition to the p53-dependent pathway activated through Noxa and Puma, a p53-independent pathway to neutralization of antiapoptotic Bcl-2–like proteins is postulated, based on the finding that Bcl-2 overexpression provided p53 −/− E1A/ras transformed MEFs with additional protection from UVR. This pathway (Z) may involve both transcriptional and posttranslational mechanisms of regulating pro- and antiapoptotic members of the Bcl-2 family.

Candidate Homo sapiens genes, from OCR of the figure and alias matching: BBC3, MCL1, BCL2L1, TP53, BCL2, PMAIP1, BAX, BAK1
